A lipid-related gene of Escherichia coli K-12 (LIPID MAPS Proteome Database).


This is clsC, stationary phase cardiolipin synthase 3 (Escherichia coli K-12).